zeb1a (ZFIN:ZDB-GENE-070912-124)
Organism: Danio rerio
Type: Gene Ontology causal activity model

Annotated activities:
- zeb1a acts causally upstream of or within regulation of gastrulation [genetic interaction: PMID 23667256]
- zeb1a acts causally upstream of or within smooth muscle tissue development [mutant phenotype: PMID 28049660]
- zeb1a acts causally upstream of or within regulation of cell-cell adhesion involved in gastrulation [genetic interaction: PMID 23667256]